N(gamma)-Acetyldiaminobutyrate
KEGG compound C06442
Also called: N4-Acetyl-L-2,4-diaminobutyrate; N4-Acetyl-L-2,4-diaminobutanoate; (2S)-4-Acetamido-2-aminobutanoate

[Properties]
  Formula: C6H12N2O3
  Exact mass: 160.0848
  Mol weight: 160.17

[Reactions]
  L-2,4-Diaminobutanoate + Acetyl-CoA <=> N(gamma)-Acetyldiaminobutyrate + CoA (R06978, EC 2.3.1.178)
  N(gamma)-Acetyldiaminobutyrate <=> H2O + Ectoine (R06979, EC 4.2.1.108)

[Pathways]
  Glycine, serine and threonine metabolism (map00260)
  Metabolic pathways (map01100)
  Microbial metabolism in diverse environments (map01120)

[Modules]
  Ectoine biosynthesis, aspartate => ectoine (M00033)

[Cross-references]
  PubChem: 8676
  ChEBI: 7351
  PDB-CCD: 9YT[PDBj]
  J-GLOBAL: J80.071F
